Reaction: Pyruvate + Aspartate 4-semialdehyde <-> 2 H2O + L-2,3-Dihydrodipicolinate (SABIO-RK)

Triticum aestivum: 4-hydroxy-tetrahydrodipicolinate synthase (EC 4.3.3.7). Source: The enzymology of lysine biosynthesis in higher plants. The occurrence, characterization and some regulatory properties of dihydrodipicolinate synthase (PMID 598503).
  - Aspartate 4-semialdehyde + Pyruvate => L-2,3-Dihydrodipicolinate + H2O; tissue germ; rate law Michaelis-Menten; pH 8.5; concentration(Aspartate 4-semialdehyde) 0.004 M, concentration(Pyruvate) 0.01 M, Km(Aspartate 4-semialdehyde) 0.0021 M